Phosphatidylcholine Biosynthesis PC(9D5/9M5) (SMP0030285, PW031167)

Organism: Homo sapiens
Category: Metabolite Pathway / Metabolic

Description
Phosphatidylcholines (PC) are a class of phospholipids that incorporate a phosphocholine headgroup into a diacylglycerol backbone. They are the most abundant phospholipid in eukaryotic cell membranes and has both structural and signalling roles. In eukaryotes, there exist two phosphatidylcholine biosynthesis pathways: the Kennedy pathway and the methylation pathway. The Kennedy pathway begins with the direct phosphorylation of free choline into phosphocholine followed by conversion into CDP-choline and subsequently phosphatidylcholine. It is the major synthesis route in animals. The methylation pathway involves the 3 successive methylations of phosphatidylethanolamine to form phosphatidylcholine. The first reaction of the Kennedy pathway involves the cytosol-localized enzyme choline/ethanolamine kinase catalyzing the conversion of choline into phosphocholine. Second, choline-phosphate cytidylyltransferase, localized to the endoplasmic reticulum membrane, catalyzes the conversion of phosphocholine to CDP-choline. Last, choline/ethanolaminephosphotransferase catalyzes phosphatidylcholine biosynthesis from CDP-choline. It requires either magnesium or manganese ions as cofactors. A parallel Kennedy pathway forms phosphatidylethanolamine from ethanolamine - the only difference being a different enzyme, ethanolamine-phosphate cytidylyltransferase, catalyzing the second step. Phosphatidylethanolamine is also synthesized from phosphatidylserine in the mitochondrial membrane by phosphatidylserine decarboxylase. Phosphatidylethanolamine funnels into the methylation pathway in which phosphatidylethanolamine N-methyltransferase (PEMT) then catalyzes three sequential N-methylation steps to convert phosphatidylethanolamine to phosphatidylcholine. PEMT uses S-adenosyl-L-methionine as a methyl donor.

Steps
1. Ethanolamine + Adenosine triphosphate => Adenosine diphosphate + Hydrogen Ion + O-Phosphoethanolamine; catalyst: Choline kinase alpha (CHKA); EC 2.7.1.82
2. Cytidine triphosphate + O-Phosphoethanolamine => CDP-Ethanolamine + Pyrophosphate; catalyst: Ethanolamine-phosphate cytidylyltransferase (PCYT2); EC 2.7.7.14
3. CDP-Ethanolamine + DG(9D5/9M5/0:0) => Cytidine monophosphate + PE(9D5/9M5); catalyst: Choline/ethanolaminephosphotransferase 1 (CEPT1)
4. PE(9D5/9M5) + S-Adenosylmethionine => S-Adenosylhomocysteine + PE-NMe(9D5/9M5); catalyst: Phosphatidylethanolamine N-methyltransferase (PEMT)
5. PE-NMe(9D5/9M5) + S-Adenosylmethionine => PE-NMe2(9D5/9M5) + S-Adenosylhomocysteine; catalyst: Phosphatidylethanolamine N-methyltransferase (PEMT); EC 2.1.1.71
6. PE-NMe2(9D5/9M5) + S-Adenosylmethionine => S-Adenosylhomocysteine + PC(9D5/9M5); catalyst: Phosphatidylethanolamine N-methyltransferase (PEMT); EC 2.1.1.71
7. Choline + Adenosine triphosphate => Adenosine diphosphate + Phosphorylcholine; catalyst: Choline kinase alpha (CHKA)
8. Cytidine triphosphate + Phosphorylcholine => CDP-Choline + Pyrophosphate; catalyst: Choline-phosphate cytidylyltransferase A (PCYT1A); EC 2.7.7.15
9. DG(9D5/9M5/0:0) + CDP-Choline => Cytidine monophosphate + Hydrogen Ion + PC(9D5/9M5); catalyst: Choline/ethanolaminephosphotransferase 1 (CEPT1)
10. PS(9D5/9M5) => PE(9D5/9M5) + Carbon dioxide; catalyst: Phosphatidylserine decarboxylase proenzyme (PISD)

Proteins
Phosphatidylethanolamine N-methyltransferase (PEMT, Q9UBM1); Phosphatidylserine decarboxylase proenzyme (PISD, Q9UG56); Ethanolamine-phosphate cytidylyltransferase (PCYT2, Q99447); Choline/ethanolaminephosphotransferase 1 (CEPT1, Q9Y6K0); Choline kinase alpha (CHKA, P35790); Choline-phosphate cytidylyltransferase A (PCYT1A, P49585)

Metabolites
Adenosine diphosphate; Adenosine triphosphate; CDP-Choline; CDP-Ethanolamine; Carbon dioxide; Choline; Cytidine monophosphate; Cytidine triphosphate; DG(9D5/9M5/0:0); Ethanolamine; Hydrogen Ion; O-Phosphoethanolamine; PC(9D5/9M5); PE(9D5/9M5); PE-NMe(9D5/9M5); PE-NMe2(9D5/9M5); PS(9D5/9M5); Phosphorylcholine; Pyrophosphate; S-Adenosylhomocysteine; S-Adenosylmethionine

References
PMID 19915674, PMID 22791820, PMID 10893425, PMID 24387990, PMID 24387991, PMID 7918629, PMID 9083101, PMID 14702039